iEC1344_C: genome-scale metabolic model of Escherichia coli C
A model in the BiGG Models knowledgebase.

The model has 2726 reactions, 1934 metabolites and 1343 genes. Metabolites by compartment: cytosol 1118, periplasm 475, extracellular space 341.
The model file names no subsystems; reactions are grouped by the subsystem or pathway that their identifiers have in BiGG, VMH, KEGG or MetaCyc, so a group may be only a fragment of its pathway.

Subsystems (reactions, genes):
- Extracellular exchange: 336, 0
- Transport, Inner Membrane: 318, 239
- Transport, Outer Membrane Porin: 278, 7
- Glycerophospholipid metabolism: 234, 24
- Cofactor and Prosthetic Group Biosynthesis: 226, 178
- Alternate Carbon Metabolism: 192, 165
- Nucleotide Salvage Pathway: 143, 79
- Cell Envelope Biosynthesis: 133, 52
- Inorganic Ion Transport and Metabolism: 112, 82
- Reactions with no subsystem: 77, 38
- Lipopolysaccharide Biosynthesis / Recycling: 61, 46
- Membrane Lipid Metabolism: 60, 15
- Oxidative Phosphorylation: 54, 99
- Arginine and proline metabolism: 47, 43
- Transport, Outer Membrane: 46, 24
- Murein Recycling: 38, 29
- Transport: 27, 9
- Purine and Pyrimidine Biosynthesis: 25, 22
- Tyrosine, Tryptophan, and Phenylalanine Metabolism: 24, 26
- tRNA charging: 22, 24
- Glycolysis / Gluconeogenesis: 22, 33
- Threonine and Lysine Metabolism: 20, 21
- Nitrogen metabolism: 17, 22
- Valine, leucine, and isoleucine metabolism: 16, 15
- Murein Biosynthesis: 15, 10
- Citric Acid Cycle: 14, 22
- Methionine Metabolism: 14, 14
- Glycine and Serine Metabolism: 14, 15
- Cysteine Metabolism: 12, 24
- Pentose phosphate pathway: 12, 15
- Pyruvate metabolism: 11, 40
- Alanine and Aspartate Metabolism: 10, 13
- Histidine metabolism: 10, 9
- Methylglyoxal Metabolism: 9, 8
- Folate Metabolism: 9, 10
- Intracellular demand: 8, 0
- Anaplerotic Reactions: 8, 10
- Glutamate metabolism: 6, 11
- Biomass and maintenance functions: 4, 2
- Glyoxylate Metabolism: 4, 4
- Aromatic Acid Breakdown: 4, 6
- Tyrosine metabolism: 4, 2
- Alternate Carbon: 2, 1
- Alternate Carbon and Nitrogen source, Amines and Polyamines Metabolism: 2, 2
- ROS Detoxification: 2, 4
- Butanoate metabolism: 2, 3
- Alternate Carbon source: 2, 1
- penicillin breakdown: 2, 4
- Pyrimidine catabolism: 2, 1
- Starch and sucrose metabolism: 2, 2
- Glycine, serine and threonine metabolism: 1, 1
- Other Amino Acid Metabolism: 1, 1
- Sulfite metabolism: 1, 1
- Iron uptake and metabolism: 1, 3
- Glutathione metabolism: 1, 1
- superoxide radicals degradation: 1, 1
- Selenoamino acid metabolism: 1, 1
- Cofactor and Prosthetic Group Metabolism: 1, 4
- Nucleotides and nucleic acids: 1, 0
- 4 hydroxyphenylacetate catabolism: 1, 1
- Styrene degradation: 1, 2
- Fructose and mannose metabolism: 1, 1
- Carbohydrates and related molecules: 1, 1
- Aminosugar metabolism: 1, 1

Biomass reaction E. coli biomass objective function (iJO1366) - WT - with 53.95 GAM estimate: 0.000223 10-Formyltetrahydrofolate [cytosol] + 0.000223 2-Demethylmenaquinol 8 [cytosol] + 2.5e-05 [2Fe-2S] iron-sulfur cluster [cytosol] + 0.000248 [4Fe-4S] iron-sulfur cluster [cytosol] + 0.000223 5-Methyltetrahydrofolate [cytosol] + 0.000279 Acetyl-CoA [cytosol] + 0.000223 Adenosylcobalamin [cytosol] + 0.499149 L-Alanine [cytosol] + 0.000223 S-Adenosyl-L-methionine [cytosol] + 0.28742 L-Arginine [cytosol] + 0.234232 L-Asparagine [cytosol] + 0.234232 L-Aspartate [cytosol] + 54.12 ATP [cytosol] + 0.000116 Bis-molybdopterin guanine dinucleotide [cytosol] + 2e-06 Biotin [cytosol] + 0.004952 Calcium [cytosol] + 0.000223 Chorismate [cytosol] + 0.004952 Chloride [cytosol] + 0.002944 Cardiolipin (tetrahexadecanoyl, n-C16:0) [periplasm] + 0.00229 Cardiolipin (tetrahexadec-9-enoyl, n-C16:1) [periplasm] + 0.00118 Cardiolipin (tetraoctadec-11-enoyl, n-C18:1) [periplasm] + 0.000168 Coenzyme A [cytosol] + 2.4e-05 Co2+ [cytosol] + 0.008151 Core oligosaccharide lipid A [extracellular space] + 0.129799 CTP [cytosol] + 0.000674 Copper [cytosol] + 0.088988 L-Cysteine [cytosol] + 0.024805 DATP [cytosol] + 0.025612 DCTP [cytosol] + 0.025612 DGTP [cytosol] + 0.024805 DTTP [cytosol] + 0.000223 Enterochelin [cytosol] + 0.000223 Flavin adenine dinucleotide oxidized [cytosol] + 0.006388 Fe2+ [cytosol] + 0.007428 Iron (Fe3+) [cytosol] + 0.255712 L-Glutamine [cytosol] + 0.255712 L-Glutamate [cytosol] + 0.595297 Glycine [cytosol] + 0.154187 Glycogen [cytosol] + 0.000223 Reduced glutathione [cytosol] + 0.209121 GTP [cytosol] + 48.7529 H2O [cytosol] + 0.000223 Heme O [cytosol] + 0.092056 L-Histidine [cytosol] + 0.282306 L-Isoleucine [cytosol] + 0.18569 Potassium [cytosol] + 0.437778 L-Leucine [cytosol] + 3e-06 Lipoate (protein bound) [cytosol] + 0.333448 L-Lysine [cytosol] + 3.1e-05 Malonyl CoA [cytosol] + 0.149336 L-Methionine [cytosol] + 0.008253 Magnesium [cytosol] + 0.000223 5,10-Methylenetetrahydrofolate [cytosol] + 0.000658 Manganese [cytosol] + 7e-06 Molybdate [cytosol] + 7e-06 Molybdopterin cytosine dinucleotide [cytosol] + 7e-06 Molybdopterin guanine dinucleotide [cytosol] + 0.000223 Menaquinol 8 [cytosol] + 0.001345 Two linked disacharide tripeptide murein units (uncrosslinked, middle of chain) [periplasm] + 0.000605 Two disacharide linked murein units, tripeptide crosslinked tetrapeptide (A2pm->D-ala) (middle of chain) [periplasm] + 0.005381 Two linked disacharide tetrapeptide murein units (uncrosslinked, middle of chain) [periplasm] + 0.005448 Two disacharide linked murein units, tetrapeptide corsslinked tetrapeptide (A2pm->D-ala) (middle of chain) [periplasm] + 0.000673 Three disacharide linked murein units (tetrapeptide crosslinked tetrapeptide (A2pm->D-ala) & tetrapeptide corsslinked tetrapeptide (A2pm->D-ala)) (middle of chain) [periplasm] + 0.001787 Nicotinamide adenine dinucleotide [cytosol] + 4.5e-05 Nicotinamide adenine dinucleotide - reduced [cytosol] + 0.000112 Nicotinamide adenine dinucleotide phosphate [cytosol] + 0.000335 Nicotinamide adenine dinucleotide phosphate - reduced [cytosol] + 0.012379 Ammonium [cytosol] + 0.000307 Nickel [cytosol] + 0.012366 Phosphatidylethanolamine (dihexadecanoyl, n-C16:0) [cytosol] + 0.031798 Phosphatidylethanolamine (dihexadecanoyl, n-C16:0) [periplasm] + 0.009618 Phosphatidylethanolamine (dihexadec-9enoyl, n-C16:1) [cytosol] + 0.024732 Phosphatidylethanolamine (dihexadec-9enoyl, n-C16:1) [periplasm] + 0.004957 Phosphatidylethanolamine (dioctadec-11-enoyl, n-C18:1) [cytosol] + 0.012747 Phosphatidylethanolamine (dioctadec-11-enoyl, n-C18:1) [periplasm] + 0.005707 Phosphatidylglycerol (dihexadecanoyl, n-C16:0) [cytosol] + 0.004892 Phosphatidylglycerol (dihexadecanoyl, n-C16:0) [periplasm] + 0.004439 Phosphatidylglycerol (dihexadec-9-enoyl, n-C16:1) [cytosol] + 0.003805 Phosphatidylglycerol (dihexadec-9-enoyl, n-C16:1) [periplasm] + 0.002288 Phosphatidylglycerol (dioctadec-11-enoyl, n-C18:1) [cytosol] + 0.001961 Phosphatidylglycerol (dioctadec-11-enoyl, n-C18:1) [periplasm] + 0.180021 L-Phenylalanine [cytosol] + 0.000223 Protoheme [cytosol] + 0.214798 L-Proline [cytosol] + 0.03327 Putrescine [cytosol] + 0.000223 Pyridoxal 5'-phosphate [cytosol] + 0.000223 Ubiquinol-8 [cytosol] + 0.000223 Riboflavin [cytosol] + 0.209684 L-Serine [cytosol] + 0.000223 Siroheme [cytosol] + 0.004126 Sulfate [cytosol] + 0.006744 Spermidine [cytosol] + 9.8e-05 Succinyl-CoA [cytosol] + 0.000223 5,6,7,8-Tetrahydrofolate [cytosol] + 0.000223 Thiamine diphosphate [cytosol] + 0.246506 L-Threonine [cytosol] + 0.055234 L-Tryptophan [cytosol] + 0.133993 L-Tyrosine [cytosol] + 5.5e-05 Undecaprenyl diphosphate [cytosol] + 0.140101 UTP [cytosol] + 0.411184 L-Valine [cytosol] + 0.000324 Zinc [cytosol] => 53.95 ADP [cytosol] + 53.95 H+ [cytosol] + 53.9459 Phosphate [cytosol] + 0.749831 Diphosphate [cytosol]

Biomass reaction E. coli biomass objective function (iJO1366) - core - with 53.95 GAM estimate: 0.000223 10-Formyltetrahydrofolate [cytosol] + 2.6e-05 [2Fe-2S] iron-sulfur cluster [cytosol] + 0.000223 2-Octaprenyl-6-hydroxyphenol [cytosol] + 0.00026 [4Fe-4S] iron-sulfur cluster [cytosol] + 0.513689 L-Alanine [cytosol] + 0.000223 S-Adenosyl-L-methionine [cytosol] + 0.295792 L-Arginine [cytosol] + 0.241055 L-Asparagine [cytosol] + 0.241055 L-Aspartate [cytosol] + 54.1248 ATP [cytosol] + 0.000122 Bis-molybdopterin guanine dinucleotide [cytosol] + 2e-06 Biotin [cytosol] + 0.005205 Calcium [cytosol] + 0.005205 Chloride [cytosol] + 0.000576 Coenzyme A [cytosol] + 2.5e-05 Co2+ [cytosol] + 0.133508 CTP [cytosol] + 0.000709 Copper [cytosol] + 0.09158 L-Cysteine [cytosol] + 0.026166 DATP [cytosol] + 0.027017 DCTP [cytosol] + 0.027017 DGTP [cytosol] + 0.026166 DTTP [cytosol] + 0.000223 Flavin adenine dinucleotide oxidized [cytosol] + 0.006715 Fe2+ [cytosol] + 0.007808 Iron (Fe3+) [cytosol] + 0.26316 L-Glutamine [cytosol] + 0.26316 L-Glutamate [cytosol] + 0.612638 Glycine [cytosol] + 0.215096 GTP [cytosol] + 48.6015 H2O [cytosol] + 0.094738 L-Histidine [cytosol] + 0.290529 L-Isoleucine [cytosol] + 0.195193 Potassium [cytosol] + 0.019456 KDO(2)-lipid IV(A) [extracellular space] + 0.450531 L-Leucine [cytosol] + 0.343161 L-Lysine [cytosol] + 0.153686 L-Methionine [cytosol] + 0.008675 Magnesium [cytosol] + 0.000223 5,10-Methylenetetrahydrofolate [cytosol] + 0.000691 Manganese [cytosol] + 7e-06 Molybdate [cytosol] + 0.013894 Two disacharide linked murein units, pentapeptide crosslinked tetrapeptide (A2pm->D-ala) (middle of chain) [periplasm] + 0.001831 Nicotinamide adenine dinucleotide [cytosol] + 0.000447 Nicotinamide adenine dinucleotide phosphate [cytosol] + 0.013013 Ammonium [cytosol] + 0.000323 Nickel [cytosol] + 0.017868 Phosphatidylethanolamine (dihexadecanoyl, n-C16:0) [cytosol] + 0.045946 Phosphatidylethanolamine (dihexadecanoyl, n-C16:0) [periplasm] + 0.054154 Phosphatidylethanolamine (dihexadec-9enoyl, n-C16:1) [cytosol] + 0.02106 Phosphatidylethanolamine (dihexadec-9enoyl, n-C16:1) [periplasm] + 0.185265 L-Phenylalanine [cytosol] + 0.000223 Protoheme [cytosol] + 0.221055 L-Proline [cytosol] + 0.000223 Pyridoxal 5'-phosphate [cytosol] + 0.000223 Riboflavin [cytosol] + 0.215792 L-Serine [cytosol] + 0.000223 Siroheme [cytosol] + 0.004338 Sulfate [cytosol] + 0.000223 5,6,7,8-Tetrahydrofolate [cytosol] + 0.000223 Thiamine diphosphate [cytosol] + 0.253687 L-Threonine [cytosol] + 0.056843 L-Tryptophan [cytosol] + 0.137896 L-Tyrosine [cytosol] + 5.5e-05 Undecaprenyl diphosphate [cytosol] + 0.144104 UTP [cytosol] + 0.423162 L-Valine [cytosol] + 0.000341 Zinc [cytosol] => 53.95 ADP [cytosol] + 53.95 H+ [cytosol] + 53.9457 Phosphate [cytosol] + 0.773903 Diphosphate [cytosol]